Fosb-Junb DNA-protein complex
Rattus norvegicus, CORUM

Examination of the -1410 to -1362 bp promoter sequence of matrix metalloproteinase 2 (MMP-2) revealed a potential AP-1 complex binding site at -1394 to -1384bp. EMSA studies, combined with single and double antibodystudies, indicate the specific binding of FosB-JunB heterodimersto the AP-1 site using nuclear extracts from fibroblasts cultured under hypoxic conditions. The studies demonstrate that a functional AP-1 site mediates MMP-2 transcription in cardiac cells through the binding of distinctive Fra1-JunB and FosB-JunB heterodimers.

Functions: regulation of RNA biosynthetic process; regulation of transcription, DNA-templated; DNA binding; nucleus
Cell line: heart muscle
Purification: electrophoretic mobility shift assay
Reference: PMID 12371906

Subunits (2):
- Junb (JunB proto-oncogene, AP-1 transcription factor subunit): Transcription factor jun-B
- Fosb (FosB proto-oncogene, AP-1 transcription factor subunit): FosB proto-oncogene, AP-1 transcription factor subunit
